Pathway: peptidoglycan biosynthesis
Organism: Levilactobacillus brevis (strain ATCC 367 / BCRC 12310 / CIP 105137 / JCM 1170 / LMG 11437 / NCIMB 947 / NCTC 947) (Lactobacillus brevis)

Class: Cell wall biogenesis

Member: D-alanine--D-alanine ligase, gene ddl (LVIS_1268), UniProt Q03QZ9, EC 6.3.2.4
  2 D-alanine + ATP = D-alanyl-D-alanine + ADP + phosphate + H(+) [RHEA:11224]
  Cofactors: Mg(2+), Mn(2+)
  Location: Cytoplasm
  Function: Cell wall formation.
  Evidence for the pathway: by sequence model
Member: Phospho-N-acetylmuramoyl-pentapeptide-transferase, gene mraY (LVIS_1451), UniProt Q03QH3, EC 2.7.8.13
  UDP-N-acetyl-alpha-D-muramoyl-L-alanyl-gamma-D-glutamyl-L-lysyl-D-alanyl-D-alanine + di-trans,octa-cis-undecaprenyl phosphate = Mur2Ac(oyl-L-Ala-gamma-D-Glu-L-Lys-D-Ala-D-Ala)-di-trans,octa-cis-undecaprenyl diphosphate + UMP [RHEA:21920]
  Cofactors: Mg(2+)
  Location: Cell membrane; Multi-pass membrane protein
  Evidence for the pathway: by sequence model
Member: UDP-N-acetylenolpyruvoylglucosamine reductase, gene murB (LVIS_0681), UniProt Q03SJ8, EC 1.3.1.98
  UDP-N-acetyl-alpha-D-muramate + NADP(+) = UDP-N-acetyl-3-O-(1-carboxyvinyl)-alpha-D-glucosamine + NADPH + H(+) [RHEA:12248]
  Cofactors: FAD
  Location: Cytoplasm
  Evidence for the pathway: by sequence model
Member: UDP-N-acetylmuramate--L-alanine ligase, gene murC (LVIS_1047), UniProt Q03RJ2, EC 6.3.2.8
  UDP-N-acetyl-alpha-D-muramate + L-alanine + ATP = UDP-N-acetyl-alpha-D-muramoyl-L-alanine + ADP + phosphate + H(+) [RHEA:23372]
  Location: Cytoplasm
  Evidence for the pathway: by sequence model
Member: UDP-N-acetylglucosamine--N-acetylmuramyl-(pentapeptide) pyrophosphoryl-undecaprenol N-acetylglucosamine transferase, gene murG (LVIS_1449), UniProt Q03QH5, EC 2.4.1.227
  Mur2Ac(oyl-L-Ala-gamma-D-Glu-L-Lys-D-Ala-D-Ala)-di-trans,octa-cis-undecaprenyl diphosphate + UDP-N-acetyl-alpha-D-glucosamine = beta-D-GlcNAc-(1->4)-Mur2Ac(oyl-L-Ala-gamma-D-Glu-L-Lys-D-Ala-D-Ala)-di-trans,octa-cis-undecaprenyl diphosphate + UDP + H(+) [RHEA:23192]
  Location: Cell membrane; Peripheral membrane protein; Cytoplasmic side
  Function: Cell wall formation. Catalyzes the transfer of a GlcNAc subunit on undecaprenyl-pyrophosphoryl-MurNAc-pentapeptide (lipid intermediate I) to form undecaprenyl-pyrophosphoryl-MurNAc-(pentapeptide)GlcNAc (lipid intermediate II).
  Evidence for the pathway: by sequence model
Member: Glutamate racemase, gene murI (LVIS_1214), UniProt Q03R52, EC 5.1.1.3
  L-glutamate = D-glutamate [RHEA:12813]
  Function: Provides the (R)-glutamate required for cell wall biosynthesis.
  Evidence for the pathway: by sequence model
